Ligand: Tgs1
Organism: Mus musculus
Protein name: Trimethylguanosine synthase

Receptors in cell-cell communication lists:
1. Rxra (Retinoic acid receptor RXR-alpha): listed by LIANA mouse consensus, OmniPath ligrecextra; PMID 32196115